stat3 signaling pathway
Signed pathway graph from BioCarta. Organism: Homo sapiens.

FRAP1 activates or gives rise to (+) STAT3/STAT3 (Ser727)
MAPK1 activates or gives rise to (+) STAT3/STAT3 (Ser727)
MAPK3 activates or gives rise to (+) STAT3/STAT3 (Ser727)
Stat3 activating cytokines/cytokine receptor/JAKs/TYK2 is a complex of Cytokine receptor/JAKs/TYK2, Stat3 activating cytokines
Stat3 activating cytokines/cytokine receptor/JAKs/TYK2 activates or gives rise to (+) STAT3
STAT3/STAT3 is a complex of STAT3
STAT3/STAT3 activates or gives rise to (+) STAT3/STAT3; STAT3/STAT3 (Ser727)

Genes (5): MAPK1, MAPK3, MTOR, STAT3, TYK2